Drug group: Olanexidine
KEGG drug group DG02845

[Members]
- D01857  Olanexidine hydrochloride (USAN); Olanexidine hydrochloride hydrate (JAN)
- D10451  Olanexidine gluconate (JAN)  <JP>
